Text mining of the figure suggests these Homo sapiens genes: GSTM2, GLS, CD38

Caption: Potential intracellular mechanisms related to senescent cells specific reprogramming. Youthful secretory phenotype reverses the upregulation of cellular glutaminase 1 [], so more leucine is transported into adipocytes with glutamine export. Leucine activation of mTORC1 and p70 ribosomal protein S6 kinase 1 (S6K1) promotes lipolysis and inhibits fatty acid synthesis []. However, its overall gains are obtained by increasing leptin and lipocalin secretion and/or synthesis in adipocytes, activating AMPK/SIRT1/PGC-1α signalling to regulate mitochondrial metabolism, and inhibiting the detrimental factors associated with mTORC1 activation to promote browning and fatty acid oxidation []. Therefore, in addition to amplifying the anti-ageing effect, the use of synergistic effects should also be considered to offset each other’s side effects to achieve an overall benefit to highlight the superiority of this strategy. For example, direct intake of leucine causes inhibition of Sestrin2, and thus activation of the rapamycin complex 1 (mTORC1) pathway, which shortens lifespan []. However, by improving adipose tissue function, rejuvenated adipose precursor cells produce more functional adipocytes, as we know that branched chain amino acids (BCAAs) promote adipose precursor cell differentiation, which in turn reduces acetyl coenzyme A (AcCoA) production from sugar and glutamine (thus increasing glutamine cycle levels and facilitating leucine entry into adipocytes) and increase branched chain amino acid (BCAA) catabolic fluxes []. BCAA catabolism, which reduced leucine levels in other tissues (thereby derepressing Sestrin2 inhibition and inactivating the rapamycin complex 1 (mTORC1) pathway). This leucine distribution (adipocyte enrichment) facilitates the activation of AMPK/SIRT1/PGC-1α signalling to regulate mitochondrial metabolism while suppressing the detrimental effects of mTORC1 activation in other tissues. Just as senescent adipocytes maintain survival by passing mitochondria to macrophages [,], increased glutamine catabolism in senescent cells to lower intracellular pH (glutamine-glutamate+NH₄⁺) is a way to save themselves [], and the susceptibility of adipose to senescence leads to high amide consumption, which reminds us that macrophages secrete large amounts of SASP due to elevated glucolysis in a low glutamine environment []. Thus, increased glutamine levels inhibit glucolysis and thus improve inflammation, while GSTM2 in exosomes provides more GSH to maintain redox homeostasis []. In combination with the promotion of glycine adipocyte enrichment and the reduction in mTORC1 activation in other tissues, this is a synergistic anti-ageing effect. Furthermore, due to eNAMPT and cell rejuvenation, excess branched-chain amino acids are consumed via the tricarboxylic acid cycle, thereby retaining their role in promoting leptin secretion and Sirt1 activity while preventing excessive mTORC1 activation. CD38 expression increases with macrophage senescence, which can lead to a significant depletion of NAD+ [,], combined with a decrease in Sirt1 [] function and eNAMPT [,] secretion triggered by adipocyte senescence and a decrease in the NAD+/NADH ratio []. This series of imbalances leads to mitochondrial dysfunction and an imbalance in redox status. The removal of these cells will delay senescence by reducing the above disorders, but the rejuvenation of these senescent cells may be achieved through the tricarboxylic acid cycle and the rearrangement of the disordered metabolic and transcriptional state through de novo synthesis and salvage production pathway (NAM–NMN–NAD+). The activation of Sirt1 has an anti-ageing effect via the PGC-1α and FOXO pathways [,,]. (black arrow: direct stimulatory, round arrow: cycle, dotted arrow: tentative stimulatory, down faded arrow: decrease, up faded arrow: increase).
Paper: Synergistic Anti-Ageing through Senescent Cells Specific Reprogramming. Rui Chen, et al. Cells. 2022 Mar;11(5):830. PMC8909644, F3
Pathway figure: Synergistic Anti-Ageing through Senescent Cells Specific Reprogramming
